Source: MiMeDB, the Microbial Metabolites Database

## Reactions (main precursor => main product)
CL(12:0/12:0(3-OH)/12:0/12:0) => 2-MLCL(12:0/0:0/12:0/12:0); enzyme: Cardiolipin-specific deacylase 1, mitochondrial; found in 2 microbes, among them Saccharomyces cerevisiae, Schizosaccharomyces pombe; source RHEA
CL(12:0/12:0/12:0/12:0) => 2-MLCL(12:0/0:0/12:0/12:0); enzyme: Cardiolipin-specific deacylase 1, mitochondrial; found in 2 microbes, among them Saccharomyces cerevisiae, Schizosaccharomyces pombe; source RHEA
CL(12:0/12:0/12:0/22:0) => 2-MLCL(12:0/0:0/12:0/22:0); enzyme: Cardiolipin-specific deacylase 1, mitochondrial; found in 2 microbes, among them Saccharomyces cerevisiae, Schizosaccharomyces pombe; source RHEA
CL(12:0/12:0/12:0/24:0) => 2-MLCL(12:0/0:0/12:0/24:0); enzyme: Cardiolipin-specific deacylase 1, mitochondrial; found in 2 microbes, among them Saccharomyces cerevisiae, Schizosaccharomyces pombe; source RHEA
CL(12:0/12:0/12:0/24:1(11Z)) => 2-MLCL(12:0/24:1(11Z)/12:0/0:0); enzyme: Cardiolipin-specific deacylase 1, mitochondrial; found in 2 microbes, among them Saccharomyces cerevisiae, Schizosaccharomyces pombe; source RHEA
CL(12:0/12:0/12:0/24:1(9Z)) => 2-MLCL(12:0/0:0/12:0/24:1(9Z)); enzyme: Cardiolipin-specific deacylase 1, mitochondrial; found in 2 microbes, among them Saccharomyces cerevisiae, Schizosaccharomyces pombe; source RHEA
CL(12:0/12:0/12:0/26:0) => 2-MLCL(12:0/0:0/12:0/26:0); enzyme: Cardiolipin-specific deacylase 1, mitochondrial; found in 2 microbes, among them Saccharomyces cerevisiae, Schizosaccharomyces pombe; source RHEA
CL(12:0/12:0/12:0/26:1(11Z)) => 2-MLCL(12:0/0:0/12:0/26:1(11Z)); enzyme: Cardiolipin-specific deacylase 1, mitochondrial; found in 2 microbes, among them Saccharomyces cerevisiae, Schizosaccharomyces pombe; source RHEA
CL(12:0/12:0/12:0/28:0) => 2-MLCL(12:0/0:0/12:0/28:0); enzyme: Cardiolipin-specific deacylase 1, mitochondrial; found in 2 microbes, among them Saccharomyces cerevisiae, Schizosaccharomyces pombe; source RHEA
CL(12:0/12:0/12:0/28:1(11Z)) => 2-MLCL(12:0/0:0/12:0/28:1(11Z)); enzyme: Cardiolipin-specific deacylase 1, mitochondrial; found in 2 microbes, among them Saccharomyces cerevisiae, Schizosaccharomyces pombe; source RHEA
CL(12:0/12:0/12:0/30:0) => 2-MLCL(12:0/0:0/12:0/30:0); enzyme: Cardiolipin-specific deacylase 1, mitochondrial; found in 2 microbes, among them Saccharomyces cerevisiae, Schizosaccharomyces pombe; source RHEA
CL(12:0/12:0/14:0/20:0) => 2-MLCL(12:0/0:0/14:0/20:0); enzyme: Cardiolipin-specific deacylase 1, mitochondrial; found in 2 microbes, among them Saccharomyces cerevisiae, Schizosaccharomyces pombe; source RHEA
CL(12:0/12:0/14:0/22:0) => 2-MLCL(12:0/0:0/14:0/22:0); enzyme: Cardiolipin-specific deacylase 1, mitochondrial; found in 2 microbes, among them Saccharomyces cerevisiae, Schizosaccharomyces pombe; source RHEA
CL(12:0/12:0/14:0/22:1(11Z)) => 2-MLCL(12:0/0:0/14:0/22:1(11Z)); enzyme: Cardiolipin-specific deacylase 1, mitochondrial; found in 2 microbes, among them Saccharomyces cerevisiae, Schizosaccharomyces pombe; source RHEA
CL(12:0/12:0/14:0/22:1(9Z)) => 2-MLCL(12:0/0:0/14:0/22:1(9Z)); enzyme: Cardiolipin-specific deacylase 1, mitochondrial; found in 2 microbes, among them Saccharomyces cerevisiae, Schizosaccharomyces pombe; source RHEA
CL(12:0/12:0/14:0/24:0) => 2-MLCL(12:0/0:0/14:0/24:0); enzyme: Cardiolipin-specific deacylase 1, mitochondrial; found in 2 microbes, among them Saccharomyces cerevisiae, Schizosaccharomyces pombe; source RHEA
CL(12:0/12:0/14:0/24:1(11Z)) => 2-MLCL(12:0/0:0/14:0/24:1(11Z)); enzyme: Cardiolipin-specific deacylase 1, mitochondrial; found in 2 microbes, among them Saccharomyces cerevisiae, Schizosaccharomyces pombe; source RHEA
CL(12:0/12:0/14:0/24:1(9Z)) => 2-MLCL(12:0/0:0/14:0/24:1(9Z)); enzyme: Cardiolipin-specific deacylase 1, mitochondrial; found in 2 microbes, among them Saccharomyces cerevisiae, Schizosaccharomyces pombe; source RHEA
CL(12:0/12:0/14:0/26:0) => 2-MLCL(12:0/0:0/14:0/26:0); enzyme: Cardiolipin-specific deacylase 1, mitochondrial; found in 2 microbes, among them Saccharomyces cerevisiae, Schizosaccharomyces pombe; source RHEA
CL(12:0/12:0/14:0/26:1(11Z)) => 2-MLCL(12:0/0:0/14:0/26:1(11Z)); enzyme: Cardiolipin-specific deacylase 1, mitochondrial; found in 2 microbes, among them Saccharomyces cerevisiae, Schizosaccharomyces pombe; source RHEA
CL(12:0/12:0/14:0/28:0) => 2-MLCL(12:0/0:0/14:0/28:0); enzyme: Cardiolipin-specific deacylase 1, mitochondrial; found in 2 microbes, among them Saccharomyces cerevisiae, Schizosaccharomyces pombe; source RHEA
CL(12:0/12:0/14:0/28:1(11Z)) => 2-MLCL(12:0/0:0/14:0/28:1(11Z)); enzyme: Cardiolipin-specific deacylase 1, mitochondrial; found in 2 microbes, among them Saccharomyces cerevisiae, Schizosaccharomyces pombe; source RHEA
CL(12:0/12:0/14:0/30:0) => 2-MLCL(12:0/0:0/14:0/30:0); enzyme: Cardiolipin-specific deacylase 1, mitochondrial; found in 2 microbes, among them Saccharomyces cerevisiae, Schizosaccharomyces pombe; source RHEA
CL(12:0/12:0/14:1(11Z)/22:0) => 2-MLCL(12:0/0:0/14:1(11Z)/22:0); enzyme: Cardiolipin-specific deacylase 1, mitochondrial; found in 2 microbes, among them Saccharomyces cerevisiae, Schizosaccharomyces pombe; source RHEA
CL(12:0/12:0/14:1(11Z)/22:1(11Z)) => 2-MLCL(12:0/0:0/14:1(11Z)/22:1(11Z)); enzyme: Cardiolipin-specific deacylase 1, mitochondrial; found in 2 microbes, among them Saccharomyces cerevisiae, Schizosaccharomyces pombe; source RHEA
CL(12:0/12:0/14:1(11Z)/22:1(9Z)) => 2-MLCL(12:0/0:0/14:1(11Z)/22:1(9Z)); enzyme: Cardiolipin-specific deacylase 1, mitochondrial; found in 2 microbes, among them Saccharomyces cerevisiae, Schizosaccharomyces pombe; source RHEA
CL(12:0/12:0/14:1(11Z)/24:0) => 2-MLCL(12:0/0:0/14:1(11Z)/24:0); enzyme: Cardiolipin-specific deacylase 1, mitochondrial; found in 2 microbes, among them Saccharomyces cerevisiae, Schizosaccharomyces pombe; source RHEA
CL(12:0/12:0/14:1(11Z)/24:1(11Z)) => 2-MLCL(12:0/0:0/14:1(11Z)/24:1(11Z)); enzyme: Cardiolipin-specific deacylase 1, mitochondrial; found in 2 microbes, among them Saccharomyces cerevisiae, Schizosaccharomyces pombe; source RHEA
CL(12:0/12:0/14:1(11Z)/24:1(9Z)) => 2-MLCL(12:0/0:0/14:1(11Z)/24:1(9Z)); enzyme: Cardiolipin-specific deacylase 1, mitochondrial; found in 2 microbes, among them Saccharomyces cerevisiae, Schizosaccharomyces pombe; source RHEA
CL(12:0/12:0/14:1(11Z)/26:0) => 2-MLCL(12:0/0:0/14:1(11Z)/26:0); enzyme: Cardiolipin-specific deacylase 1, mitochondrial; found in 2 microbes, among them Saccharomyces cerevisiae, Schizosaccharomyces pombe; source RHEA
CL(12:0/12:0/14:1(11Z)/26:1(11Z)) => 2-MLCL(12:0/0:0/14:1(11Z)/26:1(11Z)); enzyme: Cardiolipin-specific deacylase 1, mitochondrial; found in 2 microbes, among them Saccharomyces cerevisiae, Schizosaccharomyces pombe; source RHEA
CL(12:0/12:0/14:1(11Z)/28:0) => 2-MLCL(12:0/0:0/14:1(11Z)/28:0); enzyme: Cardiolipin-specific deacylase 1, mitochondrial; found in 2 microbes, among them Saccharomyces cerevisiae, Schizosaccharomyces pombe; source RHEA
CL(12:0/12:0/14:1(11Z)/28:1(11Z)) => 2-MLCL(12:0/0:0/14:1(11Z)/28:1(11Z)); enzyme: Cardiolipin-specific deacylase 1, mitochondrial; found in 2 microbes, among them Saccharomyces cerevisiae, Schizosaccharomyces pombe; source RHEA
CL(12:0/12:0/14:1(11Z)/30:0) => 2-MLCL(12:0/0:0/14:1(11Z)/30:0); enzyme: Cardiolipin-specific deacylase 1, mitochondrial; found in 2 microbes, among them Saccharomyces cerevisiae, Schizosaccharomyces pombe; source RHEA
CL(12:0/12:0/14:1(9Z)/22:0) => 2-MLCL(12:0/0:0/14:1(9Z)/22:0); enzyme: Cardiolipin-specific deacylase 1, mitochondrial; found in 2 microbes, among them Saccharomyces cerevisiae, Schizosaccharomyces pombe; source RHEA
CL(12:0/12:0/14:1(9Z)/22:1(11Z)) => 2-MLCL(12:0/0:0/14:1(9Z)/22:1(11Z)); enzyme: Cardiolipin-specific deacylase 1, mitochondrial; found in 2 microbes, among them Saccharomyces cerevisiae, Schizosaccharomyces pombe; source RHEA
CL(12:0/12:0/14:1(9Z)/22:1(9Z)) => 2-MLCL(12:0/0:0/14:1(9Z)/22:1(9Z)); enzyme: Cardiolipin-specific deacylase 1, mitochondrial; found in 2 microbes, among them Saccharomyces cerevisiae, Schizosaccharomyces pombe; source RHEA
CL(12:0/12:0/14:1(9Z)/24:0) => 2-MLCL(12:0/0:0/14:1(9Z)/24:0); enzyme: Cardiolipin-specific deacylase 1, mitochondrial; found in 2 microbes, among them Saccharomyces cerevisiae, Schizosaccharomyces pombe; source RHEA
CL(12:0/12:0/14:1(9Z)/24:1(11Z)) => 2-MLCL(12:0/0:0/14:1(9Z)/24:1(11Z)); enzyme: Cardiolipin-specific deacylase 1, mitochondrial; found in 2 microbes, among them Saccharomyces cerevisiae, Schizosaccharomyces pombe; source RHEA
CL(12:0/12:0/14:1(9Z)/24:1(9Z)) => 2-MLCL(12:0/0:0/14:1(9Z)/24:1(9Z)); enzyme: Cardiolipin-specific deacylase 1, mitochondrial; found in 2 microbes, among them Saccharomyces cerevisiae, Schizosaccharomyces pombe; source RHEA
CL(12:0/12:0/14:1(9Z)/26:0) => 2-MLCL(12:0/0:0/14:1(9Z)/26:0); enzyme: Cardiolipin-specific deacylase 1, mitochondrial; found in 2 microbes, among them Saccharomyces cerevisiae, Schizosaccharomyces pombe; source RHEA
CL(12:0/12:0/14:1(9Z)/26:1(11Z)) => 2-MLCL(12:0/0:0/14:1(9Z)/26:1(11Z)); enzyme: Cardiolipin-specific deacylase 1, mitochondrial; found in 2 microbes, among them Saccharomyces cerevisiae, Schizosaccharomyces pombe; source RHEA
CL(12:0/12:0/16:0/30:0) => 2-MLCL(12:0/0:0/16:0/30:0); enzyme: Cardiolipin-specific deacylase 1, mitochondrial; found in 2 microbes, among them Saccharomyces cerevisiae, Schizosaccharomyces pombe; source RHEA
CL(12:0/12:0/16:1(11Z)/20:0) => 2-MLCL(12:0/0:0/16:1(11Z)/20:0); enzyme: Cardiolipin-specific deacylase 1, mitochondrial; found in 2 microbes, among them Saccharomyces cerevisiae, Schizosaccharomyces pombe; source RHEA
CL(12:0/12:0/16:1(11Z)/20:1(11Z)) => 2-MLCL(12:0/0:0/16:1(11Z)/20:1(11Z)); enzyme: Cardiolipin-specific deacylase 1, mitochondrial; found in 2 microbes, among them Saccharomyces cerevisiae, Schizosaccharomyces pombe; source RHEA
CL(12:0/12:0/16:1(11Z)/20:1(13Z)) => 2-MLCL(12:0/0:0/16:1(11Z)/20:1(13Z)); enzyme: Cardiolipin-specific deacylase 1, mitochondrial; found in 2 microbes, among them Saccharomyces cerevisiae, Schizosaccharomyces pombe; source RHEA
CL(12:0/12:0/16:1(11Z)/22:0) => 2-MLCL(12:0/0:0/16:1(11Z)/22:0); enzyme: Cardiolipin-specific deacylase 1, mitochondrial; found in 2 microbes, among them Saccharomyces cerevisiae, Schizosaccharomyces pombe; source RHEA
CL(12:0/12:0/16:1(11Z)/22:1(11Z)) => 2-MLCL(12:0/0:0/16:1(11Z)/22:1(11Z)); enzyme: Cardiolipin-specific deacylase 1, mitochondrial; found in 2 microbes, among them Saccharomyces cerevisiae, Schizosaccharomyces pombe; source RHEA
CL(12:0/12:0/16:1(11Z)/22:1(9Z)) => 2-MLCL(12:0/0:0/16:1(11Z)/22:1(9Z)); enzyme: Cardiolipin-specific deacylase 1, mitochondrial; found in 2 microbes, among them Saccharomyces cerevisiae, Schizosaccharomyces pombe; source RHEA
CL(12:0/12:0/16:1(11Z)/24:0) => 2-MLCL(12:0/0:0/16:1(11Z)/24:0); enzyme: Cardiolipin-specific deacylase 1, mitochondrial; found in 2 microbes, among them Saccharomyces cerevisiae, Schizosaccharomyces pombe; source RHEA
CL(12:0/12:0/16:1(11Z)/24:1(11Z)) => 2-MLCL(12:0/0:0/16:1(11Z)/24:1(11Z)); enzyme: Cardiolipin-specific deacylase 1, mitochondrial; found in 2 microbes, among them Saccharomyces cerevisiae, Schizosaccharomyces pombe; source RHEA
CL(12:0/12:0/16:1(11Z)/24:1(9Z)) => 2-MLCL(12:0/0:0/16:1(11Z)/24:1(9Z)); enzyme: Cardiolipin-specific deacylase 1, mitochondrial; found in 2 microbes, among them Saccharomyces cerevisiae, Schizosaccharomyces pombe; source RHEA
CL(12:0/12:0/16:1(11Z)/26:0) => 2-MLCL(12:0/0:0/16:1(11Z)/26:0); enzyme: Cardiolipin-specific deacylase 1, mitochondrial; found in 2 microbes, among them Saccharomyces cerevisiae, Schizosaccharomyces pombe; source RHEA
CL(12:0/12:0/16:1(11Z)/26:1(11Z)) => 2-MLCL(12:0/0:0/16:1(11Z)/26:1(11Z)); enzyme: Cardiolipin-specific deacylase 1, mitochondrial; found in 2 microbes, among them Saccharomyces cerevisiae, Schizosaccharomyces pombe; source RHEA
CL(12:0/12:0/16:1(11Z)/28:0) => 2-MLCL(12:0/0:0/16:1(11Z)/28:0); enzyme: Cardiolipin-specific deacylase 1, mitochondrial; found in 2 microbes, among them Saccharomyces cerevisiae, Schizosaccharomyces pombe; source RHEA
CL(12:0/12:0/16:1(11Z)/28:1(11Z)) => 2-MLCL(12:0/0:0/16:1(11Z)/28:1(11Z)); enzyme: Cardiolipin-specific deacylase 1, mitochondrial; found in 2 microbes, among them Saccharomyces cerevisiae, Schizosaccharomyces pombe; source RHEA
CL(12:0/12:0/16:1(11Z)/30:0) => 2-MLCL(12:0/0:0/16:1(11Z)/30:0); enzyme: Cardiolipin-specific deacylase 1, mitochondrial; found in 2 microbes, among them Saccharomyces cerevisiae, Schizosaccharomyces pombe; source RHEA
CL(12:0/12:0/16:1(9Z)/20:0) => 2-MLCL(12:0/0:0/16:1(9Z)/20:0); enzyme: Cardiolipin-specific deacylase 1, mitochondrial; found in 2 microbes, among them Saccharomyces cerevisiae, Schizosaccharomyces pombe; source RHEA
CL(12:0/12:0/16:1(9Z)/20:1(11Z)) => 2-MLCL(12:0/0:0/16:1(9Z)/20:1(11Z)); enzyme: Cardiolipin-specific deacylase 1, mitochondrial; found in 2 microbes, among them Saccharomyces cerevisiae, Schizosaccharomyces pombe; source RHEA
CL(12:0/12:0/16:1(9Z)/20:1(13Z)) => 2-MLCL(12:0/0:0/16:1(9Z)/20:1(13Z)); enzyme: Cardiolipin-specific deacylase 1, mitochondrial; found in 2 microbes, among them Saccharomyces cerevisiae, Schizosaccharomyces pombe; source RHEA
CL(12:0/12:0/16:1(9Z)/22:0) => 2-MLCL(12:0/0:0/16:1(9Z)/22:0); enzyme: Cardiolipin-specific deacylase 1, mitochondrial; found in 2 microbes, among them Saccharomyces cerevisiae, Schizosaccharomyces pombe; source RHEA
CL(12:0/12:0/16:1(9Z)/22:1(11Z)) => 2-MLCL(12:0/0:0/16:1(9Z)/22:1(11Z)); enzyme: Cardiolipin-specific deacylase 1, mitochondrial; found in 2 microbes, among them Saccharomyces cerevisiae, Schizosaccharomyces pombe; source RHEA
CL(12:0/12:0/16:1(9Z)/22:1(9Z)) => 2-MLCL(12:0/0:0/16:1(9Z)/22:1(9Z)); enzyme: Cardiolipin-specific deacylase 1, mitochondrial; found in 2 microbes, among them Saccharomyces cerevisiae, Schizosaccharomyces pombe; source RHEA
CL(12:0/12:0/16:1(9Z)/24:0) => 2-MLCL(12:0/0:0/16:1(9Z)/24:0); enzyme: Cardiolipin-specific deacylase 1, mitochondrial; found in 2 microbes, among them Saccharomyces cerevisiae, Schizosaccharomyces pombe; source RHEA
CL(12:0/12:0/16:1(9Z)/24:1(11Z)) => 2-MLCL(12:0/0:0/16:1(9Z)/24:1(11Z)); enzyme: Cardiolipin-specific deacylase 1, mitochondrial; found in 2 microbes, among them Saccharomyces cerevisiae, Schizosaccharomyces pombe; source RHEA
CL(12:0/12:0/16:1(9Z)/24:1(9Z)) => 2-MLCL(12:0/0:0/16:1(9Z)/24:1(9Z)); enzyme: Cardiolipin-specific deacylase 1, mitochondrial; found in 2 microbes, among them Saccharomyces cerevisiae, Schizosaccharomyces pombe; source RHEA
CL(12:0/12:0/16:1(9Z)/26:0) => 2-MLCL(12:0/0:0/16:1(9Z)/26:0); enzyme: Cardiolipin-specific deacylase 1, mitochondrial; found in 2 microbes, among them Saccharomyces cerevisiae, Schizosaccharomyces pombe; source RHEA
CL(12:0/12:0/16:1(9Z)/26:1(11Z)) => 2-MLCL(12:0/0:0/16:1(9Z)/26:1(11Z)); enzyme: Cardiolipin-specific deacylase 1, mitochondrial; found in 2 microbes, among them Saccharomyces cerevisiae, Schizosaccharomyces pombe; source RHEA
CL(12:0/12:0/16:1(9Z)/28:0) => 2-MLCL(12:0/0:0/16:1(9Z)/28:0); enzyme: Cardiolipin-specific deacylase 1, mitochondrial; found in 2 microbes, among them Saccharomyces cerevisiae, Schizosaccharomyces pombe; source RHEA
CL(12:0/12:0/16:1(9Z)/28:1(11Z)) => 2-MLCL(12:0/0:0/16:1(9Z)/28:1(11Z)); enzyme: Cardiolipin-specific deacylase 1, mitochondrial; found in 2 microbes, among them Saccharomyces cerevisiae, Schizosaccharomyces pombe; source RHEA
CL(12:0/12:0/16:1(9Z)/30:0) => 2-MLCL(12:0/0:0/16:1(9Z)/30:0); enzyme: Cardiolipin-specific deacylase 1, mitochondrial; found in 2 microbes, among them Saccharomyces cerevisiae, Schizosaccharomyces pombe; source RHEA
CL(12:0/12:0/18:0/18:1(11Z)) => 2-MLCL(12:0/0:0/18:0/18:1(11Z)); enzyme: Cardiolipin-specific deacylase 1, mitochondrial; found in 2 microbes, among them Saccharomyces cerevisiae, Schizosaccharomyces pombe; source RHEA
CL(12:0/12:0/18:0/18:1(9Z)) => 2-MLCL(12:0/0:0/18:0/18:1(9Z)); enzyme: Cardiolipin-specific deacylase 1, mitochondrial; found in 2 microbes, among them Saccharomyces cerevisiae, Schizosaccharomyces pombe; source RHEA
CL(12:0/12:0/18:0/20:0) => 2-MLCL(12:0/0:0/18:0/20:0); enzyme: Cardiolipin-specific deacylase 1, mitochondrial; found in 2 microbes, among them Saccharomyces cerevisiae, Schizosaccharomyces pombe; source RHEA
CL(12:0/12:0/18:0/20:1(11Z)) => 2-MLCL(12:0/0:0/18:0/20:1(11Z)); enzyme: Cardiolipin-specific deacylase 1, mitochondrial; found in 2 microbes, among them Saccharomyces cerevisiae, Schizosaccharomyces pombe; source RHEA
CL(12:0/12:0/18:0/20:1(13Z)) => 2-MLCL(12:0/0:0/18:0/20:1(13Z)); enzyme: Cardiolipin-specific deacylase 1, mitochondrial; found in 2 microbes, among them Saccharomyces cerevisiae, Schizosaccharomyces pombe; source RHEA
CL(12:0/12:0/18:0/22:0) => 2-MLCL(12:0/0:0/18:0/22:0); enzyme: Cardiolipin-specific deacylase 1, mitochondrial; found in 2 microbes, among them Saccharomyces cerevisiae, Schizosaccharomyces pombe; source RHEA
CL(12:0/12:0/18:0/22:1(11Z)) => 2-MLCL(12:0/0:0/18:0/22:1(11Z)); enzyme: Cardiolipin-specific deacylase 1, mitochondrial; found in 2 microbes, among them Saccharomyces cerevisiae, Schizosaccharomyces pombe; source RHEA
CL(12:0/12:0/18:0/22:1(9Z)) => 2-MLCL(12:0/0:0/18:0/22:1(9Z)); enzyme: Cardiolipin-specific deacylase 1, mitochondrial; found in 2 microbes, among them Saccharomyces cerevisiae, Schizosaccharomyces pombe; source RHEA
CL(12:0/12:0/18:0/24:0) => 2-MLCL(12:0/0:0/18:0/24:0); enzyme: Cardiolipin-specific deacylase 1, mitochondrial; found in 2 microbes, among them Saccharomyces cerevisiae, Schizosaccharomyces pombe; source RHEA

Reaction type: Deacylation